Ubiquitin ligase (UBE2N, UBE2V2)
Homo sapiens, CORUM

TRIKA1 is a dimeric ubiquitin-conjugating enzyme complex composed of UBE2N and UBE2V1 or the functionally equivalent UBE2V2. This Ubiquitin-protein ligase complex, together with TRAF6, catalyses the formation of a Lys 63 (K63)-linked polyubiquitin chain that mediates IKK activation through a unique proteasome-independent mechanism.

Synonyms: TRIKA1; Ubiquitin ligase (UBE2N, MMS2)
Functions: protein ubiquitination; kinase activator activity; signaling; protein modification process
Cell line: HEK293 cells
Purification: coimmunoprecipitation
Reference: PMID 11460167

Subunits (2):
- UBE2N (ubiquitin conjugating enzyme E2 N): Ubiquitin-conjugating enzyme E2 N
- UBE2V2 (ubiquitin conjugating enzyme E2 V2): Ubiquitin-conjugating enzyme E2 variant 2
